Ortholog: Marburgvirus polymerase cofactor VP35
KEGG ortholog K25337
Symbol: VP35

Pathways
* Viral replication (map03240)
* Virion - Ebolavirus, Lyssavirus and Morbillivirus (map03265)

Functional classification
* KEGG Orthology (KO) > Brite Hierarchies > Viral protein families > Viral proteins
* Viral proteins > -ssRNA viruses > Marburg marburgvirus

References
* Feldmann H et al. Marburg virus, a filovirus: messenger RNAs, gene order, and regulatory elements of the replication cycle. Virus Res 24:1-19 (1992) PMID:1626422
